phosphoserine phosphatase (EC 3.1.3.3): catalytic mechanism

Phosphoserine phosphatase (PSP) hydrolyses off the phosphoryl group of phospho-L-serine (PLS) and are apart of the haloalkanoic acid dehlogenase superfamily (HADSF). This is a rate-limiting step in mammalian serine biosynthesis and may control mammalian brain development via the NMDA class of glutamate receptors.
Reference protein: Phosphoserine phosphatase, MJ1594 (Q58989) of Methanocaldococcus jannaschii (strain ATCC 43067 / DSM 2661 / JAL-1 / JCM 10045 / NBRC 100440) (Methanococcus jannaschii)
Reaction: O-phosphonato-L-serine(2-) (CHEBI:57524) + water (CHEBI:15377) => hydrogenphosphate (CHEBI:43474) + L-serine zwitterion (CHEBI:33384)

Catalytic residues:
- Asp13 (Asp13 in PDB 1l7n chain A, CATH 3.40.50.1000): metal ligand, proton acceptor, proton donor
- Gly100 (Gly100 in PDB 1l7n chain A, CATH 3.40.50.1000), main-N: electrostatic stabiliser
- Phe12 (Phe12 in PDB 1l7n chain A, CATH 3.40.50.1000), main-N: electrostatic stabiliser
- Asp11 (Asp11 in PDB 1l7n chain A, CATH 3.40.50.1000): covalently attached, metal ligand, nucleofuge, nucleophile
- Lys144 (Lys144 in PDB 1l7n chain A, CATH 3.40.50.1000): electrostatic stabiliser
- Asp171 (Asp171 in PDB 1l7n chain A, CATH 3.40.50.1000): electrostatic stabiliser, metal ligand

Mechanism proposal 1 (rating 3 of 3): The basic mechanism is transfer of the phosphoryl group from substrate to Asp 11, and then hydrolysis of the phosphoenzyme intermediate. Whether phosphoryl transfer is primarily associative or dissociative is not yet known and further research is being carried out. The oxyanion hole comprises Mg(II), Lys 144, Asp 171, and the main chain NH groups of Phe 12, Asp 13 and Gly 100. Asp 11 acts as a nucleophile and attacks the phosphorus of the substrate to generate a pentavalent transition state, stabilised by the oxyanion hole. Meanwhile, Asp 13 protonates the serine substrate hydroxyl leaving group resulting in a phosphoenzyme intermediate. A water molecule is activated by Asp 13 acting as a general base and the nucleophile attacks the phosphate group on the intermediate where a second transition state forms, stabilised by the oxyanion hole. Inorganic phosphate is formed and dephosphorylated Asp 11 is regenerated. Aspartate is able to be an ideal nucleophile and leaving group. Additionally, Glu 20 and the cofactor magnesium play an important role in orienting the substrates (magnesium also stabilising the transition states formed during the reaction).
Step 1. Asp 11 acts as a nucleophile and attacks the phosphorus of the substrate to form a phosphoenzyme intermediate. Asp 13 protonates the serine substrate hydroxyl leaving group.
Step 2. A water molecule is activated by Asp 13 acting as a general base, releasing the inorganic phosphate from the Asp 11.
Chemical components: enzyme-substrate complex formation, intermediate terminated, native state of enzyme regenerated, bimolecular nucleophilic substitution, overall product formed, enzyme-substrate complex cleavage, dephosphorylation, overall reactant used, intermediate formation, proton transfer
References: Mechanistic Studies of Phosphoserine Phosphatase, an Enzyme Related to P-type ATPases (PMID:10567362); Structural Characterization of the Reaction Pathway in Phosphoserine Phosphatase: Crystallographic “snapshots” of Intermediate States (PMID:12051918); Human HAD phosphatases: structure, mechanism, and roles in health and disease. (PMID:22607316); Markers of fitness in a successful enzyme superfamily. (PMID:19889535)
